Reaction: H2O + Starch <-> alpha-D-Glucose + Starch (SABIO-RK)
Pathways: Metabolic pathways; Starch and sucrose metabolism
KEGG Reaction: R01790

Oryctolagus cuniculus: alpha-glucosidase (EC 3.2.1.20).
  H2O + Starch => alpha-D-Glucose + Starch; pH 7, 37 °C; Vmax/Km(Starch) 0.001833 s^-1, Vmax 6.667e-06 ± 1.667e-07 M s^-1, Km(Starch) 0.0037 ± 0.0001 M
  H2O + Starch => Starch + alpha-D-Glucose; rate law Competitive inhibition; pH 7, 37 °C; Ki(Tromethamine) 0.0091 ± 0.0003 M
Paecilomyces lilacinus: alpha-glucosidase (EC 3.2.1.20). Source: Purification and characterization of a new type of alpha-glucosidase from Paecilomyces lilacinus that has transglucosylation activity to produce alpha-1,3- and alpha-1,2-linked oligosaccharides (PMID 12619670).
  Starch + H2O => Starch + alpha-D-Glucose; tissue mycelium; rate law Michaelis-Menten; pH 5.5, 50 °C; Km(Starch) 2.8 mg/ml, Vmax 13.55 g/(l s